Bacteria inside human cancer cells: Mainly as cancer promoters
The bacteria inside human cancer cells: Mainly as cancer promoters. Wei Zhu, et al. Front Oncol. 2022;12:897330. PMC9411745, F1

Overview of proposed mechanisms that Fusobacterium nucleatum invading cancer cells. F. nucleatum is a common bacterium in the oral cavity. F. nucleatum invades ESCC cells and CRC cells. F. nucleatum may transfer through lymph, vessel, or direct diffusion. F. nucleatum promotes ESCC progression by the NOD1/RIPK2/NFκB pathway. FadA is highly conserved among F. nucleatum and expressed on the bacterial surface. FadA binds E-cadherin on CRC cells to attach and invade CRC cells. Then, NFκB signaling and β-catenin signaling are activated to induce a pro-inflammatory cascade to promote CRC progression. ESCC, esophageal squamous cell carcinoma; CRC, colorectal cancer; Fn, Fusobacterium nucleatum; NOD1, nucleotide-binding oligomerization domain-containing protein 1; RIPK2, interacting serine threonine kinase 2; NFκB, nuclear factor-κB.
